# Pfn1 (profilin 1)

Organism: Mus musculus
Source: PhosphoSitePlus regulatory sites

Modified sites with a known effect (3):
- T90 phosphorylation: EFTMDLRtKSTGGAP | domain Profilin | function: molecular association, regulation; protein conformation | process: cytoskeletal reorganization | protein binding: ACTB (induced) | note: reduces overall actin polymerization in cells | PMID 27228149
- Y129 phosphorylation: GLINKKCyEMASHLR | domain Profilin | function: activity, induced | process: cytoskeletal reorganization | note: higher activity of profilin-1 in Twf2a-/- platelets | PMID 28743718
- S138 phosphorylation: MASHLRRsQY_____ | domain Profilin | process: cytoskeletal reorganization | PMID 33108594

Protein type: Actin-binding; Cytoskeletal; Motility/polarity/chemotaxis
UniProt: P62962
